Regulated entity: GHSR
Type: protein
Organism: Homo sapiens
Identifier: Q92847
Protein name: Growth hormone secretagogue receptor type 1

Curated causal relations that act on it:
- CORT (Cortistatin) up-regulates GHSR by binding.
  Evidence (PMID 12161511; Homo sapiens): In human tissues cst-14 as well as cst-17 but not ss-14 bind the gh secretagogue receptor (ghs-r).
- GHRL (Appetite-regulating hormone) up-regulates GHSR by binding.
  Evidence (PMID 15070777; Homo sapiens): In contrast to wild-type mice, acute treatment of ghsr- mice with ghrelin stimulated neither gh release nor food intake, showing that the ghsr is a biologically relevant ghrelin receptor.
- Ibutamoren (chemical) up-regulates the activity of GHSR by chemical activation.
  Evidence (PMID 31160049; Homo sapiens, HEK-293A cell; Ligand-GPCR dataset): Here we systematically quantified ligand-induced interactions between 148 GPCRs and all 11 unique G alpha subunit C-termini. For each receptor, we probed chimeric G alpha subunit activation via a transforming growth factor-alpha (TGF alpha) shedding response in HEK293 cells lacking endogenous Gq/11- and G12/13- signaling.   We defined positive coupling if any member of the subfamily scored LogRAi ≥ -1 and negative coupling if all of the members scored LogRAi < -1 (Figure 3A-B). ROC analysis gives AUC = 0.78 (Figure S4A) when considering high-confidence known coupling data and suggested a threshold of LogRAi ≥ -1.0 for defining true couplings.   The score associated to this interaction has a LogRAi ≥ -1.0.